Automatic matches of the figure's words to Homo sapiens gene names (unchecked): PTEN, ITPK1, IK

Caption: Mammalian inositol phosphate metabolism. Simplified scheme of the known inositol phosphate metabolic pathway in mammalian cells. Circled P, phosphate moiety; R, R’, fatty acid side chains. The hatched box encloses pathway components for which genetic data suggest relevance in lymphocytes. For more details and discussions of the enzymes involved and of potential cellular inositol phosphate functions, see previously published works (, , ; ; ; ; ; ; ; ; ; ). The membrane phospholipid phosphatidylinositol 4,5-bisphosphate (PtdIns(4,5)P2/PI(4,5)P2, PIP2) acts as a precursor for the phosphoinositide PI(3,4,5)P3 (PIP3), and for the second messenger molecules diacylglycerol (DAG) and inositol 1,4,5-trisphosphate (Ins(1,4,5)P3/I(1,4,5)P3/IP3). In mammalian cells, I(1,4,5)P3 acts as a key precursor for multiple higher order, soluble inositol phosphates. An important step in the synthesis of several inositol phosphates is I(1,4,5)P3 phosphorylation into I(1,3,4,5)P4 (IP4) by either one of three IP3 3-kinases (IP3KA, B or C, also termed ItpkA, B, or C; ; ; ) or by IPK2/IPMK (; ; ). Multiple higher order inositol phosphates have been reported in lymphocytes, including several of those shown here. The levels of some inositol phosphates are modulated after antigen receptor engagement (; , ; ; ; , ; , ; ). Complementing known PIP3, IP3, and DAG functions in lymphocyte development and function (; ; ; ; ), it has been recently found that IP4 is essential for these processes through novel roles in antigen receptor signaling and myelopoiesis (; ; , ; , ; ; ). The protocols described here are thus optimized for analyses of IP3 and IP4 isomers.
Paper: Phosphoinositide and Inositol Phosphate Analysis in Lymphocyte Activation. Karsten Sauer, et al. Curr Protoc Immunol. ;0 11:Unit11.1-Unit11.1. PMC4500525, F1
Pathway figure: Mammalian inositol phosphate metabolism
